# LexA regulon

Organism: Lactobacillus salivarius subsp. salivarius UCC118
Source: RegPrecise 3
Regulator type: Transcription factor
Regulation mode: repressor
Size: 2 genes in 2 operons
Method: comparative genomics reconstruction; positions are relative to the first gene's start codon

Regulated operons:
Operon lexA
  Site: ACGAACGTTAGTTTGA at -74 (score 4.6)
  lexA (LSL_0540): SOS-response regulator and protease LexA, LexA family (EC 3.4.21.88)
Operon xerC
  Site: TCAAATGAATGTTCGG at -25 (score 4.5)
  xerC (LSL_1797): Site-specific DNA-tyrosine recombinase, XerC

Biological process: SOS response
Effector: DNA damage
Regulator family: LexA
Regulator locus tag: LSL_0540
Regulog: LexA - Lactobacillaceae
